Reaction: S-Adenosyl-L-methionine + Sterigmatocystin <-> S-Adenosyl-L-homocysteine + 7-O-Methylsterigmatocystin (SABIO-RK)